Orteronel for the treatment of prostate cancer
Orteronel for the treatment of prostate cancer. Kathryn Van Hook, et al. Future Oncol. ;10(5):803-811. PMC4148348, F2

The dashed line indicates potent inhibition by orteronel and the dotted line indicates weaker inhibition by orteronel. AR: Androgen receptor; DHEA: Dehydroepiandrosterone; DHT: Dihydrotestosterone.
